2-deoxy-2-fluoro-beta-D-galactopyranosyl fluoride (cpd26068) in ModelSEED biochemistry

formula C6H11FO5, charge 0, mass 182.0; SMILES OC[C@H]1O[C@@H](O)[C@H](F)[C@@H](O)[C@H]1O; InChIKey ZCXUVYAZINUVJD-VFUOTHLCSA-N

Synonyms: 2-deoxy-2-fluoro-beta-D-galactose

MetaCyc CPD0-1297

Formed in:
- H2O [inside] + ATP [inside] + 2-deoxy-2-fluoro-beta-D-galactopyranosyl fluoride [outside] => ADP [inside] + Phosphate [inside] + H+ [inside] + 2-deoxy-2-fluoro-beta-D-galactopyranosyl fluoride [inside] (rxn18441, EC 3.6.3.17)
- 2-deoxy-2-fluoro-beta-D-galactopyranosyl fluoride [outside] <=> 2-deoxy-2-fluoro-beta-D-galactopyranosyl fluoride [inside] (rxn29459)
- H+ [outside] + 2-deoxy-2-fluoro-beta-D-galactopyranosyl fluoride [outside] <=> H+ [inside] + 2-deoxy-2-fluoro-beta-D-galactopyranosyl fluoride [inside] (rxn29631)